Category: M line
Organism: Homo sapiens
Source: UniProt location, location

Members (18):
ALDOA, ANK2, CMYA5, ENO1, KCTD6, KLHL41, LMOD2, LMOD3, LRRC39, MYOM1, MYOM2, MYOM3, NBR1, OBSCN, SLMAP, SMTNL1, SPTBN1, TRIM63